One subsystem of iDPM21RW: Model of Dolosigranulum pigrum 83VPs KB5 (BioModels MODEL2012220003), a genome-scale metabolic model of Dolosigranulum pigrum: 4 reactions and 4 genes.

1. Acetyl-CoA C-acetyltransferase, EC 2.3.1.9
   2 Acetyl-CoA <=> Acetoacetyl-CoA + CoA  (cytosol)
   Genes: WP_143333054.1 or WP_143333907.1

2. 3-hydroxyacyl-CoA dehydrogenase (acetoacetyl-CoA), EC 1.1.1.35
   Acetoacetyl-CoA + H+ + NADH <=> (S)-3-Hydroxybutanoyl-CoA + NAD+  (cytosol)
   Genes: WP_112778781.1

3. 3-hydroxyacyl-CoA dehydratase (3-hydroxybutanoyl-CoA), EC 4.2.1.55, 4.2.1.150, 4.2.1.17
   (S)-3-Hydroxybutanoyl-CoA <=> Crotonoyl-CoA + H2O  (cytosol)
   Genes: WP_112778781.1

4. Tryptophan transaminase, EC 2.6.1.27
   2-Oxoglutarate + L-Tryptophan <=> L-Glutamate + Indolepyruvate  (cytosol)
   Genes: WP_111949636.1

Subsystem: Tryptophan metabolism - Dolosigranulum pigrum